An enzyme

Reaction:
  2-phospho-D-glycerate = phosphoenolpyruvate + H2O

Reactions in KEGG:
  3-Phospho-D-erythronate <=> Phosphoenol-4-deoxy-3-tetrulosonate + H2O (R04206)
  2-Phospho-D-glycerate <=> Phosphoenolpyruvate + H2O (R00658)

Substrates:
  2-phospho-D-glycerate

Products:
  phosphoenolpyruvate; H2O

Pathways:
  Glycolysis / Gluconeogenesis (map00010)
  Methane metabolism (map00680)
  Metabolic pathways (map01100)
  Biosynthesis of secondary metabolites (map01110)
  Microbial metabolism in diverse environments (map01120)

Name of this enzyme: phosphopyruvate hydratase
EC 4.2.1.11
Class: Lyases > Carbon-oxygen lyases > Hydro-lyases
Systematic name: 2-phospho-D-glycerate hydro-lyase (phosphoenolpyruvate-forming)
Also called: enolase; 2-phosphoglycerate dehydratase; 14-3-2-protein; nervous-system specific enolase; phosphoenolpyruvate hydratase; 2-phosphoglycerate dehydratase; 2-phosphoglyceric dehydratase; 2-phosphoglycerate enolase; gamma-enolase; 2-phospho-D-glycerate hydro-lyase

Comment:
  Also acts on 3-phospho-D-erythronate.

Orthologs:
  enolase 1/2/3 (ENO1_2_3, eno, K01689): human ENO1, ENO2, ENO3; budding yeast ENO1, ENO2, ERR3, ERR1, ERR2; Arabidopsis ENO1, ENOC, LOS2; E. coli eno
  enolase 4 (ENO4, K27394): human ENO4

History:
  EC 4.2.1.11 created 1961

References:
  HOLT A and WOLD F. The isolation and characterization of rabbit muscle enolase. J Biol Chem 236:3227-31 (1961) PMID:13908561
  Malmstrom BG. Enolase. In: Boyer PD, Lardy H, Myrback K (eds). The Enzymes. 2nd ed. Vol. 5. New York: Academic Press; 1961. p. 471-494.
  WESTHEAD EW and MCLAIN G. A PURIFICATION OF BREWERS' AND BAKERS' YEAST ENOLASE YIELDING A SINGLE ACTIVE COMPONENT. J Biol Chem 239:2464-8 (1964) PMID:14235523
